Specialized pro-resolving lipid mediators in pulmonary inflammation diseases: mechanisms and development
Role of specialized pro-resolving lipid mediators in pulmonary inflammation diseases: mechanisms and development. Ailin Yang, et al. Respir Res. 2021;22:204. PMC8279385, F2

Cellular mechanism for SPMs in pulmonary disease. Specialized pro-resolving mediators (SPMs) contributed to the resolution of inflammation. These endogenous mediators involved in cytokines production, pathways regulation and inflammatory cell modulation, which can affect different pathophysiologic process of these pulmonary diseases. There is the major regulation pathway of SPMs in tuberculosis, asthma, COPD, cystic fibrosis and pneumonia and bronchopulmonary dysplasia

Text mining of the figure suggests these Homo sapiens genes: IL25, IL33, IL13, COPD
Text mining of the figure suggests these Mus musculus genes: Il25, Il33, Il13
